GIPC1-LHCGR complex

Organism: Homo sapiens

Subunits
PDZ domain-containing protein GIPC1 (GIPC1, UniProt O14908). May be involved in G protein-linked signaling.
Lutropin-choriogonadotropic hormone receptor (LHCGR, UniProt P22888). Receptor for lutropin-choriogonadotropic hormone. The activity of this receptor is mediated by G proteins which activate adenylate cyclase